Reaction: prostaglandin E2 = prostaglandin H2
Mass and charge balanced.
Compounds:
- prostaglandin E2 (MNXM661; chebi:606564), C20H31O5, charge -1, SMILES CCCCC[C@H](O)/C=C/[C@H]1[C@H](O)CC(=O)[C@@H]1C/C=C\CCCC(=O)[O-]
- prostaglandin H2 (MNXM730289; chebi:57405), C20H31O5, charge -1, SMILES CCCCC[C@H](O)/C=C/[C@@H]1[C@@H](C/C=C\CCCC(=O)[O-])[C@@H]2C[C@H]1OO2

The same reaction in each source database:
- BiGG: Prostaglandin E2 = Prostaglandin H2
- KEGG: Prostaglandin H2 <=> Prostaglandin E2
- MetaCyc: prostaglandin H2 => prostaglandin E2
- Rhea: prostaglandin H2 = prostaglandin E2
- SABIO-RK: Prostaglandin H2 = Prostaglandin E2
- ModelSEED: Prostaglandin H2 = Dinoprostone
- VMH: prostaglandin H2(1-) => prostaglandin E2(1-)

Names: Prostaglandin E synthase; (5Z,13E)-(15S)-9alpha,11alpha-epidioxy-15-hydroxyprosta-5,13- dienoate E-isomerase; (5Z,13E)-(15S)-9alpha,11alpha-epidioxy-15-hydroxyprosta-5,13-dienoate E-isomerase; PGE isomerase; PGE2 isomerase; PGH-PGE isomerase; Prostaglandin-E synthase; R02265; dienoate E-isomerase; endoperoxide isomerase; prostaglandin H-E isomerase; prostaglandin R-prostaglandin E isomerase; prostaglandin endoperoxide E isomerase; prostaglandin endoperoxide E2 isomerase; prostaglandin-E synthase; prostaglandin-H2 E-isomerase; rxn538_m
EC numbers: 5.3.99.3 (prostaglandin-E synthase)
Source identifiers: BiGG PGESc, BiGG PGESr, KEGG R02265, MetaCyc PROSTAGLANDIN-E-SYNTHASE-RXN, Rhea 12893, SABIO-RK 2232, ModelSEED rxn01622, ModelSEED rxn33377, VMH HMR_1312, VMH PGESr
MetaNetX MNXR145967
